Sdc1
Organism: Mus musculus
Protein name: Syndecan-1

Receptors in cell-cell communication lists:
Adgra2 (Adhesion G protein-coupled receptor A2): listed by CellChatDB v2, ConnectomeDB2025, OmniPath ligrecextra; ADGRA signalling; cell-cell contact; inferred from the human pair; PMID 31462748, 30477585